nucleoside-diphosphate kinase
Rhea reaction RHEA:18113 (part 3 of 3)

- Prochlorococcus marinus (strain MIT 9301): ndk, Nucleoside diphosphate kinase (A3PA97; by sequence model)
- Prochlorococcus marinus (strain MIT 9303): ndk, Nucleoside diphosphate kinase (A2CDK0; by sequence model)
- Prochlorococcus marinus (strain MIT 9312): ndk, Nucleoside diphosphate kinase (Q31DD7; by sequence model)
- Prochlorococcus marinus (strain MIT 9313): ndk, Nucleoside diphosphate kinase (Q7V425; by sequence model)
- Prochlorococcus marinus (strain MIT 9515): ndk, Nucleoside diphosphate kinase (A2BU01; by sequence model)
- Prochlorococcus marinus (strain NATL1A): ndk, Nucleoside diphosphate kinase (A2BZG4; by sequence model)
- Prochlorococcus marinus (strain NATL2A): ndk, Nucleoside diphosphate kinase (Q46I11; by sequence model)
- Prochlorococcus marinus (strain SARG / CCMP1375 / SS120): ndk, Nucleoside diphosphate kinase (Q7VEG3; by sequence model)
- Prochlorococcus marinus subsp. pastoris (strain CCMP1986 / NIES-2087 / MED4): ndk, Nucleoside diphosphate kinase (Q7V3M8; by sequence model)
- Prosthecochloris aestuarii (strain DSM 271 / SK 413): ndk, Nucleoside diphosphate kinase (B4S573; by sequence model)
- Proteus mirabilis (strain HI4320): ndk, Nucleoside diphosphate kinase (B4EZT7; by sequence model)
- Protochlamydia amoebophila (strain UWE25): ndk2, Nucleoside diphosphate kinase 2 (Q6MEA7; by sequence model); ndk1, Nucleoside diphosphate kinase 1 (Q6MEA9; by sequence model)
- Pseudoalteromonas atlantica (strain T6c / ATCC BAA-1087): ndk, Nucleoside diphosphate kinase (Q15R52; by sequence model)
- Pseudoalteromonas translucida (strain TAC 125): ndk, Nucleoside diphosphate kinase (Q3ID15; by sequence model)
- Pseudomonas aeruginosa (strain LESB58): ndk, Nucleoside diphosphate kinase (B7UWI4; by sequence model)
- Pseudomonas aeruginosa (strain UCBPP-PA14): ndk, Nucleoside diphosphate kinase (Q02RW1; by sequence model)
- Pseudomonas entomophila (strain DSM 28517 / CCUG 61470 / CECT 7985 / L48): ndk, Nucleoside diphosphate kinase (Q1IEI5; by sequence model)
- Pseudomonas fluorescens (strain ATCC BAA-477 / NRRL B-23932 / Pf-5): ndk, Nucleoside diphosphate kinase (Q4K6U5; by sequence model)
- Pseudomonas fluorescens (strain Pf0-1): ndk, Nucleoside diphosphate kinase (Q3K7B2; by sequence model)
- Pseudomonas fluorescens (strain SBW25): ndk, Nucleoside diphosphate kinase (C3K1L8; by sequence model)
- Pseudomonas paraeruginosa (strain DSM 24068 / PA7) (Pseudomonas aeruginosa (strain PA7)): ndk, Nucleoside diphosphate kinase (A6V0V6; by sequence model)
- Pseudomonas putida (strain ATCC 47054 / DSM 6125 / CFBP 8728 / NCIMB 11950 / KT2440): ndk, Nucleoside diphosphate kinase (Q88PK1; by sequence model)
- Pseudomonas putida (strain ATCC 700007 / DSM 6899 / JCM 31910 / BCRC 17059 / LMG 24140 / F1): ndk, Nucleoside diphosphate kinase (A5VYT1; by sequence model)
- Pseudomonas putida (strain GB-1): ndk, Nucleoside diphosphate kinase (B0KPI3; by sequence model)
- Pseudomonas putida (strain W619): ndk, Nucleoside diphosphate kinase (B1JDQ6; by sequence model)
- Pseudomonas savastanoi pv. phaseolicola (strain 1448A / Race 6) (Pseudomonas syringae pv. phaseolicola (strain 1448A / Race 6)): ndk, Nucleoside diphosphate kinase (Q48LZ8; by sequence model)
- Pseudomonas syringae pv. syringae (strain B728a): ndk, Nucleoside diphosphate kinase (Q4ZX27; by sequence model)
- Pseudomonas syringae pv. tomato (strain ATCC BAA-871 / DC3000): ndk, Nucleoside diphosphate kinase (Q886Z4; by sequence model)
- Pseudotsuga menziesii (Douglas-fir) (Abies menziesii): Nucleoside diphosphate kinase 1 (P85929; curator inference); Nucleoside diphosphate kinase 2 (P85930; curator inference)
- Psychrobacter arcticus (strain DSM 17307 / VKM B-2377 / 273-4): ndk, Nucleoside diphosphate kinase (Q4FTX1; by sequence model)
- Psychrobacter cryohalolentis (strain ATCC BAA-1226 / DSM 17306 / VKM B-2378 / K5): ndk, Nucleoside diphosphate kinase (Q1QD23; by sequence model)
- Psychrobacter sp. (strain PRwf-1): ndk, Nucleoside diphosphate kinase (A5WGQ5; by sequence model)
- Psychromonas ingrahamii (strain DSM 17664 / CCUG 51855 / 37): ndk, Nucleoside diphosphate kinase (A1SZU8; by sequence model)
- Pyrobaculum aerophilum (strain ATCC 51768 / DSM 7523 / JCM 9630 / CIP 104966 / NBRC 100827 / IM2): ndk, Nucleoside diphosphate kinase (Q8ZWY4; by sequence model)
- Pyrococcus abyssi (strain GE5 / Orsay): ndk, Nucleoside diphosphate kinase (Q9UZ13; by sequence model)
- Pyrococcus furiosus (strain ATCC 43587 / DSM 3638 / JCM 8422 / Vc1): ndk, Nucleoside diphosphate kinase (Q8U2A8; by sequence model)
- Pyrococcus horikoshii (strain ATCC 700860 / DSM 12428 / JCM 9974 / NBRC 100139 / OT-3): ndk, Nucleoside diphosphate kinase (O58429; by sequence model)
- Ralstonia nicotianae (strain ATCC BAA-1114 / GMI1000) (Ralstonia solanacearum): ndk, Nucleoside diphosphate kinase (Q8Y033; by sequence model)
- Ralstonia pickettii (strain 12J): ndk, Nucleoside diphosphate kinase (B2U9U5; by sequence model)
- Rhizobium etli (strain ATCC 51251 / DSM 11541 / JCM 21823 / NBRC 15573 / CFN 42): ndk, Nucleoside diphosphate kinase (Q2KA61; by sequence model)
- Rhizobium etli (strain CIAT 652): ndk, Nucleoside diphosphate kinase (B3PV77; by sequence model)
- Rhizobium johnstonii (strain DSM 114642 / LMG 32736 / 3841) (Rhizobium leguminosarum bv. viciae): ndk, Nucleoside diphosphate kinase (Q1MIY5; by sequence model)
- Rhizobium leguminosarum bv. trifolii (strain WSM2304): ndk, Nucleoside diphosphate kinase (B5ZWZ6; by sequence model)
- Rhizobium meliloti (strain 1021) (Ensifer meliloti) (Sinorhizobium meliloti): ndk, Nucleoside diphosphate kinase (Q92QX9; by sequence model)
- Rhizobium rhizogenes (strain K84 / ATCC BAA-868) (Agrobacterium radiobacter): ndk, Nucleoside diphosphate kinase (B9JCT4; by sequence model)
- Rhizorhabdus wittichii (strain DSM 6014 / CCUG 31198 / JCM 15750 / NBRC 105917 / EY 4224 / RW1) (Sphingomonas wittichii): ndk, Nucleoside diphosphate kinase (A5V287; by sequence model)
- Rhodococcus erythropolis (strain PR4 / NBRC 100887): ndk, Nucleoside diphosphate kinase (C1A1M0; by sequence model)
- Rhodococcus jostii (strain RHA1): ndk, Nucleoside diphosphate kinase (Q0SH47; by sequence model)
- Rhodococcus opacus (strain B4): ndk, Nucleoside diphosphate kinase (C1AVK4; by sequence model)
- Rhodopirellula baltica (strain DSM 10527 / NCIMB 13988 / SH1): ndk, Nucleoside diphosphate kinase (Q7UJK7; by sequence model)
- Rhodopseudomonas palustris (strain ATCC BAA-98 / CGA009): ndk, Nucleoside diphosphate kinase (Q6N5C3; by sequence model)
- Rhodopseudomonas palustris (strain BisA53): ndk, Nucleoside diphosphate kinase (Q07LG4; by sequence model)
- Rhodopseudomonas palustris (strain BisB18): ndk, Nucleoside diphosphate kinase (Q215R4; by sequence model)
- Rhodopseudomonas palustris (strain BisB5): ndk, Nucleoside diphosphate kinase (Q135Q2; by sequence model)
- Rhodopseudomonas palustris (strain HaA2): ndk, Nucleoside diphosphate kinase (Q2IX70; by sequence model)
- Rhodopseudomonas palustris (strain TIE-1): ndk, Nucleoside diphosphate kinase (B3Q9R4; by sequence model)
- Rhodospirillum centenum (strain ATCC 51521 / SW): ndk, Nucleoside diphosphate kinase (B6IN60; by sequence model)
- Rhodospirillum rubrum (strain ATCC 11170 / ATH 1.1.1 / DSM 467 / LMG 4362 / NCIMB 8255 / S1): ndk, Nucleoside diphosphate kinase (Q2RSC6; by sequence model)
- Rhodovulum sulfidophilum (Rhodobacter sulfidophilus): ndk, Nucleoside diphosphate kinase (P95653; by sequence model)
- Rickettsia africae (strain ESF-5): ndk, Nucleoside diphosphate kinase (C3PM93; by sequence model)
- Rickettsia akari (strain Hartford): ndk, Nucleoside diphosphate kinase (A8GLZ8; by sequence model)
- Rickettsia bellii (strain OSU 85-389): ndk, Nucleoside diphosphate kinase (A8GUR0; by sequence model)
- Rickettsia bellii (strain RML369-C): ndk, Nucleoside diphosphate kinase (Q1RGT0; by sequence model)
- Rickettsia canadensis (strain McKiel): ndk, Nucleoside diphosphate kinase (A8EXC2; by sequence model)
- Rickettsia conorii (strain ATCC VR-613 / Malish 7): ndk, Nucleoside diphosphate kinase (Q92JI4; by sequence model)
- Rickettsia felis (strain ATCC VR-1525 / URRWXCal2) (Rickettsia azadi): ndk, Nucleoside diphosphate kinase (Q4UN87; by sequence model)
- Rickettsia peacockii (strain Rustic): ndk, Nucleoside diphosphate kinase (C4K175; by sequence model)
- Rickettsia prowazekii (strain Madrid E): ndk, Nucleoside diphosphate kinase (Q9ZE91; by sequence model)
- Rickettsia rickettsii (strain Iowa): ndk, Nucleoside diphosphate kinase (B0BW02; by sequence model)
- Rickettsia rickettsii (strain Sheila Smith): ndk, Nucleoside diphosphate kinase (A8GQL6; by sequence model)
- Rickettsia typhi (strain ATCC VR-144 / Wilmington): ndk, Nucleoside diphosphate kinase (Q68XS9; by sequence model)
- Roseiflexus castenholzii (strain DSM 13941 / HLO8): ndk, Nucleoside diphosphate kinase (A7NFF1; by sequence model)
- Roseiflexus sp. (strain RS-1): ndk, Nucleoside diphosphate kinase (A5URD5; by sequence model)
- Roseobacter denitrificans (strain ATCC 33942 / OCh 114) (Erythrobacter sp. (strain OCh 114)) (Roseobacter denitrificans): ndk, Nucleoside diphosphate kinase (Q164H3; by sequence model)
- Rubrobacter xylanophilus (strain DSM 9941 / JCM 11954 / NBRC 16129 / PRD-1): ndk, Nucleoside diphosphate kinase (Q1AVT4; by sequence model)
- Ruegeria pomeroyi (strain ATCC 700808 / DSM 15171 / DSS-3) (Silicibacter pomeroyi): ndk, Nucleoside diphosphate kinase (Q5LQP4; by sequence model)
- Ruegeria sp. (strain TM1040) (Silicibacter sp.): ndk, Nucleoside diphosphate kinase (Q1GI26; by sequence model)
- Saccharolobus islandicus (strain L.S.2.15 / Lassen #1) (Sulfolobus islandicus): ndk, Nucleoside diphosphate kinase (C3MRJ9; by sequence model)
- Saccharolobus islandicus (strain M.14.25 / Kamchatka #1) (Sulfolobus islandicus): ndk, Nucleoside diphosphate kinase (C3MY95; by sequence model)
- Saccharolobus islandicus (strain M.16.27) (Sulfolobus islandicus): ndk, Nucleoside diphosphate kinase (C3MZM4; by sequence model)
- Saccharolobus islandicus (strain M.16.4 / Kamchatka #3) (Sulfolobus islandicus): ndk, Nucleoside diphosphate kinase (C4KIV4; by sequence model)
- Saccharolobus islandicus (strain Y.G.57.14 / Yellowstone #1) (Sulfolobus islandicus): ndk, Nucleoside diphosphate kinase (C3N7P6; by sequence model)
- Saccharolobus islandicus (strain Y.N.15.51 / Yellowstone #2) (Sulfolobus islandicus): ndk, Nucleoside diphosphate kinase (C3NFS7; by sequence model)
- Saccharolobus solfataricus (strain ATCC 35092 / DSM 1617 / JCM 11322 / P2) (Sulfolobus solfataricus): ndk, Nucleoside diphosphate kinase (Q980Q7; by sequence model)
- Saccharophagus degradans (strain 2-40 / ATCC 43961 / DSM 17024): ndk, Nucleoside diphosphate kinase (Q21KT7; by sequence model)
- Saccharopolyspora erythraea (strain ATCC 11635 / DSM 40517 / JCM 4748 / NBRC 13426 / NCIMB 8594 / NRRL 2338): ndk, Nucleoside diphosphate kinase (A4F9J8; by sequence model)
- Saccharum officinarum (Sugarcane): NDPK1, Nucleoside diphosphate kinase 1 (P93554)
- Salinibacter ruber (strain DSM 13855 / M31): ndk, Nucleoside diphosphate kinase (Q2S3M6; by sequence model)
- Salmonella agona (strain SL483): ndk, Nucleoside diphosphate kinase (B5F1A1; by sequence model)
- Salmonella arizonae (strain ATCC BAA-731 / CDC346-86 / RSK2980): ndk, Nucleoside diphosphate kinase (A9MHL2; by sequence model)
- Salmonella choleraesuis (strain SC-B67): ndk, Nucleoside diphosphate kinase (Q57LI3; by sequence model)
- Salmonella dublin (strain CT_02021853): ndk, Nucleoside diphosphate kinase (B5FR67; by sequence model)
- Salmonella enteritidis PT4 (strain P125109): ndk, Nucleoside diphosphate kinase (B5R585; by sequence model)
- Salmonella gallinarum (strain 287/91 / NCTC 13346): ndk, Nucleoside diphosphate kinase (B5RCZ5; by sequence model)
- Salmonella heidelberg (strain SL476): ndk, Nucleoside diphosphate kinase (B4TD96; by sequence model)
- Salmonella newport (strain SL254): ndk, Nucleoside diphosphate kinase (B4T0Q2; by sequence model)
- Salmonella paratyphi A (strain AKU_12601): ndk, Nucleoside diphosphate kinase (B5BAY2; by sequence model)
- Salmonella paratyphi A (strain ATCC 9150 / SARB42): ndk, Nucleoside diphosphate kinase (Q5PNH7; by sequence model)
- Salmonella paratyphi C (strain RKS4594): ndk, Nucleoside diphosphate kinase (C0PYM7; by sequence model)
- Salmonella schwarzengrund (strain CVM19633): ndk, Nucleoside diphosphate kinase (B4TR98; by sequence model)
- Salmonella typhi: ndk, Nucleoside diphosphate kinase (P65535; by sequence model)
- Salmonella typhimurium (strain LT2 / SGSC1412 / ATCC 700720): ndk, Nucleoside diphosphate kinase (P65534; by sequence model)
- Schistosoma mansoni (Blood fluke): Smp_092750, Nucleoside diphosphate kinase (A0A3Q0KJ78; by sequence model)
- Schizosaccharomyces pombe (strain 972 / ATCC 24843) (Fission yeast): ndk1, Nucleoside diphosphate kinase (P49740)
- Serratia proteamaculans (strain 568): ndk, Nucleoside diphosphate kinase (A8GHW9; by sequence model)
- Shewanella amazonensis (strain ATCC BAA-1098 / SB2B): ndk, Nucleoside diphosphate kinase (A1S552; by sequence model)
- Shewanella baltica (strain OS155 / ATCC BAA-1091): ndk, Nucleoside diphosphate kinase (A3D569; by sequence model)
- Shewanella baltica (strain OS185): ndk, Nucleoside diphosphate kinase (A6WNX6; by sequence model)
- Shewanella baltica (strain OS195): ndk, Nucleoside diphosphate kinase (A9L3Q1; by sequence model)
- Shewanella baltica (strain OS223): ndk, Nucleoside diphosphate kinase (B8E9E1; by sequence model)
- Shewanella denitrificans (strain OS217 / ATCC BAA-1090 / DSM 15013): ndk, Nucleoside diphosphate kinase (Q12LK6; by sequence model)
- Shewanella frigidimarina (strain NCIMB 400): ndk, Nucleoside diphosphate kinase (Q080Q3; by sequence model)
- Shewanella halifaxensis (strain HAW-EB4): ndk, Nucleoside diphosphate kinase (B0TNY9; by sequence model)
- Shewanella loihica (strain ATCC BAA-1088 / PV-4): ndk, Nucleoside diphosphate kinase (A3QFC8; by sequence model)
- Shewanella oneidensis (strain ATCC 700550 / JCM 31522 / CIP 106686 / LMG 19005 / NCIMB 14063 / MR-1): ndk, Nucleoside diphosphate kinase (Q8EEU0; by sequence model)
- Shewanella pealeana (strain ATCC 700345 / ANG-SQ1): ndk, Nucleoside diphosphate kinase (A8H2N6; by sequence model)
- Shewanella piezotolerans (strain WP3 / JCM 13877): ndk, Nucleoside diphosphate kinase (B8CMX4; by sequence model)
- Shewanella putrefaciens (strain CN-32 / ATCC BAA-453): ndk, Nucleoside diphosphate kinase (A4Y7C9; by sequence model)
- Shewanella sediminis (strain HAW-EB3): ndk, Nucleoside diphosphate kinase (A8FX96; by sequence model)
- Shewanella sp. (strain ANA-3): ndk, Nucleoside diphosphate kinase (A0KXI2; by sequence model)
- Shewanella sp. (strain MR-4): ndk, Nucleoside diphosphate kinase (Q0HJE6; by sequence model)
- Shewanella sp. (strain MR-7): ndk, Nucleoside diphosphate kinase (Q0HVN6; by sequence model)
- Shewanella sp. (strain W3-18-1): ndk, Nucleoside diphosphate kinase (A1RJ60; by sequence model)
- Shewanella woodyi (strain ATCC 51908 / MS32): ndk, Nucleoside diphosphate kinase (B1KNJ0; by sequence model)
- Shigella boydii serotype 18 (strain CDC 3083-94 / BS512): ndk, Nucleoside diphosphate kinase (B2TXU3; by sequence model)
- Shigella boydii serotype 4 (strain Sb227): ndk, Nucleoside diphosphate kinase (Q31XX2; by sequence model)
- Shigella dysenteriae serotype 1 (strain Sd197): ndk, Nucleoside diphosphate kinase (Q32D44; by sequence model)
- Shigella flexneri: ndk, Nucleoside diphosphate kinase (P0A765; by sequence model)
- Shigella flexneri serotype 5b (strain 8401): ndk, Nucleoside diphosphate kinase (Q0T201; by sequence model)
- Shigella sonnei (strain Ss046): ndk, Nucleoside diphosphate kinase (Q3YZ34; by sequence model)
- Shouchella clausii (strain KSM-K16) (Alkalihalobacillus clausii): ndk, Nucleoside diphosphate kinase (Q5WGT0; by sequence model)
- Sinorhizobium fredii (strain NBRC 101917 / NGR234): ndk, Nucleoside diphosphate kinase (C3M9D7; by sequence model)
- Sinorhizobium medicae (strain WSM419) (Ensifer medicae): ndk, Nucleoside diphosphate kinase (A6U7K1; by sequence model)
- Sodalis glossinidius (strain morsitans): ndk, Nucleoside diphosphate kinase (Q2NS36; by sequence model)
- Solanum lycopersicum (Tomato) (Lycopersicon esculentum): Nucleoside diphosphate kinase (P47921)
- Sorangium cellulosum (strain So ce56) (Polyangium cellulosum (strain So ce56)): ndk, Nucleoside diphosphate kinase (A9GF63; by sequence model)
- Sphingopyxis alaskensis (strain DSM 13593 / LMG 18877 / RB2256) (Sphingomonas alaskensis): ndk, Nucleoside diphosphate kinase (Q1GSA0; by sequence model)
- Spinacia oleracea (Spinach): Nucleoside diphosphate kinase 3 (P81766); NDPK2, Nucleoside diphosphate kinase 2, chloroplastic (Q01402); NDPK1, Nucleoside diphosphate kinase 1 (Q02254); NDK4, Nucleoside diphosphate kinase 4, chloroplastic (Q8RXA8)
- Staphylococcus aureus: ndk, Nucleoside diphosphate kinase (P68870; by sequence model)
- Staphylococcus aureus (strain COL): ndk, Nucleoside diphosphate kinase (Q5HFV4; by sequence model)
- Staphylococcus aureus (strain JH1): ndk, Nucleoside diphosphate kinase (A6U1T7; by sequence model)
- Staphylococcus aureus (strain JH9): ndk, Nucleoside diphosphate kinase (A5ISZ7; by sequence model)
- Staphylococcus aureus (strain MRSA252): ndk, Nucleoside diphosphate kinase (Q6GGU2; by sequence model)
- Staphylococcus aureus (strain MSSA476): ndk, Nucleoside diphosphate kinase (Q6G994; by sequence model)
- Staphylococcus aureus (strain MW2): ndk, Nucleoside diphosphate kinase (Q8NWN1; by sequence model)
- Staphylococcus aureus (strain Mu3 / ATCC 700698): ndk, Nucleoside diphosphate kinase (A7X2H3; by sequence model)
- Staphylococcus aureus (strain Mu50 / ATCC 700699): ndk, Nucleoside diphosphate kinase (P68869; by sequence model)
- Staphylococcus aureus (strain N315): ndk, Nucleoside diphosphate kinase (P99068; by sequence model)
- Staphylococcus aureus (strain NCTC 8325 / PS 47): ndk, Nucleoside diphosphate kinase (Q2FYG7; by sequence model)
- Staphylococcus aureus (strain Newman): ndk, Nucleoside diphosphate kinase (A6QH18; by sequence model)
- Staphylococcus aureus (strain USA300 / TCH1516): ndk, Nucleoside diphosphate kinase (A8Z448; by sequence model)
- Staphylococcus aureus (strain USA300): ndk, Nucleoside diphosphate kinase (Q2FGX3; by sequence model)
- Staphylococcus aureus (strain bovine RF122 / ET3-1): ndk, Nucleoside diphosphate kinase (Q2YY87; by sequence model)
- Staphylococcus carnosus (strain TM300): ndk, Nucleoside diphosphate kinase (B9DNV3; by sequence model)
- Staphylococcus epidermidis (strain ATCC 12228 / FDA PCI 1200): ndk, Nucleoside diphosphate kinase (Q8CSI0; by sequence model)
- Staphylococcus epidermidis (strain ATCC 35984 / DSM 28319 / BCRC 17069 / CCUG 31568 / BM 3577 / RP62A): ndk, Nucleoside diphosphate kinase (Q5HP76; by sequence model)
- Staphylococcus haemolyticus (strain JCSC1435): ndk, Nucleoside diphosphate kinase (Q4L6H1; by sequence model)
- Staphylococcus saprophyticus subsp. saprophyticus (strain ATCC 15305 / DSM 20229 / NCIMB 8711 / NCTC 7292 / S-41): ndk, Nucleoside diphosphate kinase (Q49XS3; by sequence model)
- Staphylothermus marinus (strain ATCC 43588 / DSM 3639 / JCM 9404 / F1): ndk, Nucleoside diphosphate kinase (A3DMR9; by sequence model)
- Stenotrophomonas maltophilia (strain K279a): ndk, Nucleoside diphosphate kinase (B2FNQ5; by sequence model)
- Stenotrophomonas maltophilia (strain R551-3): ndk, Nucleoside diphosphate kinase (B4SSW2; by sequence model)
- Streptococcus agalactiae serotype III (strain NEM316): ndk, Nucleoside diphosphate kinase (Q8E5R4; by sequence model)
- Streptococcus agalactiae serotype Ia (strain ATCC 27591 / A909 / CDC SS700): ndk, Nucleoside diphosphate kinase (Q3K1G0; by sequence model)
- Streptococcus agalactiae serotype V (strain ATCC BAA-611 / 2603 V/R): ndk, Nucleoside diphosphate kinase (Q8E031; by sequence model)
- Streptococcus pneumoniae (strain ATCC BAA-255 / R6): ndk, Nucleoside diphosphate kinase (P65537; by sequence model)
- Streptococcus pneumoniae (strain CGSP14): ndk, Nucleoside diphosphate kinase (B2IM38; by sequence model)
- Streptococcus pneumoniae (strain Hungary19A-6): ndk, Nucleoside diphosphate kinase (B1I8R2; by sequence model)
- Streptococcus pneumoniae (strain JJA): ndk, Nucleoside diphosphate kinase (C1CGP2; by sequence model)
- Streptococcus pneumoniae (strain P1031): ndk, Nucleoside diphosphate kinase (C1CMQ6; by sequence model)
- Streptococcus pneumoniae (strain Taiwan19F-14): ndk, Nucleoside diphosphate kinase (C1CTL2; by sequence model)
- Streptococcus pneumoniae serotype 2 (strain D39 / NCTC 7466): ndk, Nucleoside diphosphate kinase (Q04IK8; by sequence model)
- Streptococcus pneumoniae serotype 4 (strain ATCC BAA-334 / TIGR4): ndk, Nucleoside diphosphate kinase (P65536; by sequence model)
- Streptococcus thermophilus (strain ATCC BAA-250 / LMG 18311): ndk, Nucleoside diphosphate kinase (Q5M4M4; by sequence model)
- Streptococcus thermophilus (strain CNRZ 1066): ndk, Nucleoside diphosphate kinase (Q5M011; by sequence model)
- Streptococcus uberis (strain ATCC BAA-854 / 0140J): ndk, Nucleoside diphosphate kinase (B9DSE2; by sequence model)
- Streptomyces avermitilis (strain ATCC 31267 / DSM 46492 / JCM 5070 / NBRC 14893 / NCIMB 12804 / NRRL 8165 / MA-4680): ndk, Nucleoside diphosphate kinase (Q82CA0; by sequence model)
- Streptomyces coelicolor (strain ATCC BAA-471 / A3(2) / M145): ndk, Nucleoside diphosphate kinase (P50589; by sequence model)
- Streptomyces griseus subsp. griseus (strain JCM 4626 / CBS 651.72 / NBRC 13350 / KCC S-0626 / ISP 5235): ndk, Nucleoside diphosphate kinase (B1VXB3; by sequence model)
- Stutzerimonas stutzeri (strain A1501) (Pseudomonas stutzeri): ndk, Nucleoside diphosphate kinase (A4VNX5; by sequence model)
- Sulfolobus acidocaldarius (strain ATCC 33909 / DSM 639 / JCM 8929 / NBRC 15157 / NCIMB 11770): ndk, Nucleoside diphosphate kinase (Q4JAV3; by sequence model)
- Sulfurimonas denitrificans (strain ATCC 33889 / DSM 1251) (Thiomicrospira denitrificans (strain ATCC 33889 / DSM 1251)): ndk, Nucleoside diphosphate kinase (Q30PN2; by sequence model)
- Sulfurisphaera tokodaii (strain DSM 16993 / JCM 10545 / NBRC 100140 / 7) (Sulfolobus tokodaii): ndk, Nucleoside diphosphate kinase (Q976A0; by sequence model)
- Sulfurovum sp. (strain NBC37-1): ndk, Nucleoside diphosphate kinase (A6QBY4; by sequence model)
- Sus scrofa (Pig): AK8, Adenylate kinase 8 (A0A4X1T4U3; by similarity); AK1, Adenylate kinase isoenzyme 1 (P00571; by similarity); CMPK1, UMP-CMP kinase (Q29561; by sequence model); NME2, Nucleoside diphosphate kinase B (Q2EN76; physiological direction left-to-right; by similarity)
- Symbiobacterium thermophilum (strain DSM 24528 / JCM 14929 / IAM 14863 / T): ndk, Nucleoside diphosphate kinase (Q67NR4; by sequence model)
- Synechococcus elongatus (strain ATCC 33912 / PCC 7942 / FACHB-805) (Anacystis nidulans R2): ndk, Nucleoside diphosphate kinase (P50590; by sequence model)
- Synechococcus sp. (strain ATCC 27144 / PCC 6301 / SAUG 1402/1) (Anacystis nidulans): ndk, Nucleoside diphosphate kinase (Q5N1M1; by sequence model)
- Synechococcus sp. (strain CC9311): ndk, Nucleoside diphosphate kinase (Q0I6J3; by sequence model)
- Synechococcus sp. (strain CC9605): ndk, Nucleoside diphosphate kinase (Q3AGP0; by sequence model)
- Synechococcus sp. (strain CC9902): ndk, Nucleoside diphosphate kinase (Q3AVV5; by sequence model)
- Synechococcus sp. (strain JA-2-3B'a(2-13)) (Cyanobacteria bacterium Yellowstone B-Prime): ndk, Nucleoside diphosphate kinase (Q2JPL4; by sequence model)
- Synechococcus sp. (strain JA-3-3Ab) (Cyanobacteria bacterium Yellowstone A-Prime): ndk, Nucleoside diphosphate kinase (Q2JVI1; by sequence model)
- Synechococcus sp. (strain WH7803): ndk, Nucleoside diphosphate kinase (A5GPE9; by sequence model)
- Synechocystis sp. (strain ATCC 27184 / PCC 6803 / Kazusa): ndk, Nucleoside diphosphate kinase (P74494; by sequence model)
- Syntrophotalea carbinolica (strain DSM 2380 / NBRC 103641 / GraBd1) (Pelobacter carbinolicus): ndk, Nucleoside diphosphate kinase (Q3A2Z3; by sequence model)
- Teredinibacter turnerae (strain ATCC 39867 / T7901): ndk, Nucleoside diphosphate kinase (C5BLW3; by sequence model)
- Thermoanaerobacter pseudethanolicus (strain ATCC 33223 / 39E) (Clostridium thermohydrosulfuricum): ndk, Nucleoside diphosphate kinase (B0KAQ8; by sequence model)
- Thermoanaerobacter sp. (strain X514): ndk, Nucleoside diphosphate kinase (B0K4M4; by sequence model)
- Thermobifida fusca (strain YX): ndk, Nucleoside diphosphate kinase (Q47MU8; by sequence model)
- Thermococcus kodakarensis (strain ATCC BAA-918 / JCM 12380 / KOD1) (Pyrococcus kodakaraensis (strain KOD1)): ndk, Nucleoside diphosphate kinase (Q5JGR7; by sequence model)
- Thermomicrobium roseum (strain ATCC 27502 / DSM 5159 / P-2): ndk, Nucleoside diphosphate kinase (B9L159; by sequence model)
- Thermoplasma acidophilum (strain ATCC 25905 / DSM 1728 / JCM 9062 / NBRC 15155 / AMRC-C165): ndk, Nucleoside diphosphate kinase (Q9HJ59; by sequence model)
- Thermoplasma volcanium (strain ATCC 51530 / DSM 4299 / JCM 9571 / NBRC 15438 / GSS1): ndk, Nucleoside diphosphate kinase (Q97BK5; by sequence model)
- Thermosipho africanus (strain TCF52B): ndk, Nucleoside diphosphate kinase (B7IGM6; by sequence model)
- Thermosipho melanesiensis (strain DSM 12029 / CIP 104789 / BI429): ndk, Nucleoside diphosphate kinase (A6LJZ9; by sequence model)
- Thermosynechococcus vestitus (strain NIES-2133 / IAM M-273 / BP-1): ndk, Nucleoside diphosphate kinase (Q8DM56; by sequence model)
- Thermus thermophilus (strain ATCC 27634 / DSM 579 / HB8): ndk, Nucleoside diphosphate kinase (Q5SLV5; by sequence model)
- Thermus thermophilus (strain ATCC BAA-163 / DSM 7039 / HB27): ndk, Nucleoside diphosphate kinase (Q72GQ0; by sequence model)
- Thioalkalivibrio sulfidiphilus (strain HL-EbGR7): ndk, Nucleoside diphosphate kinase (B8GTN8; by sequence model)
- Thiobacillus denitrificans (strain ATCC 25259 / T1): ndk, Nucleoside diphosphate kinase (Q3SL74; by sequence model)
- Tolumonas auensis (strain DSM 9187 / NBRC 110442 / TA 4): ndk, Nucleoside diphosphate kinase (C4L7J5; by sequence model)
- Treponema pallidum (strain DSM 117211 / Nichols): ndk, Nucleoside diphosphate kinase (O83974; by sequence model)
- Treponema pallidum subsp. pallidum (strain SS14): ndk, Nucleoside diphosphate kinase (B2S4P7; by sequence model)
- Trichlorobacter lovleyi (strain ATCC BAA-1151 / DSM 17278 / SZ) (Geobacter lovleyi): ndk, Nucleoside diphosphate kinase (B3E3P0; by sequence model)
- Trichodesmium erythraeum (strain IMS101): ndk, Nucleoside diphosphate kinase (Q116S1; by sequence model)
- Trichormus variabilis (strain ATCC 29413 / PCC 7937) (Anabaena variabilis): ndk, Nucleoside diphosphate kinase (Q3M7K5; by sequence model)
- Variovorax paradoxus (strain S110): ndk, Nucleoside diphosphate kinase (C5CXG2; by sequence model)
- Verminephrobacter eiseniae (strain EF01-2): ndk, Nucleoside diphosphate kinase (A1WE20; by sequence model)
- Vibrio atlanticus (strain LGP32) (Vibrio splendidus (strain Mel32)): ndk, Nucleoside diphosphate kinase (B7VJT4; by sequence model)
- Vibrio campbellii (strain ATCC BAA-1116): ndk, Nucleoside diphosphate kinase (A7MU38; by sequence model)
- Vibrio cholerae serotype O1 (strain ATCC 39315 / El Tor Inaba N16961): ndk, Nucleoside diphosphate kinase (Q9KTX4; by sequence model)
- Vibrio cholerae serotype O1 (strain ATCC 39541 / Classical Ogawa 395 / O395): ndk, Nucleoside diphosphate kinase (A5F3F7; by sequence model)
- Vibrio cholerae serotype O1 (strain M66-2): ndk, Nucleoside diphosphate kinase (C3LT09; by sequence model)
- Vibrio parahaemolyticus serotype O3:K6 (strain RIMD 2210633): ndk, Nucleoside diphosphate kinase (Q87S20; by sequence model)
- Vibrio vulnificus (strain CMCP6): ndk, Nucleoside diphosphate kinase (Q8DEZ5; by sequence model)
- Vibrio vulnificus (strain YJ016): ndk, Nucleoside diphosphate kinase (Q7MNF4; by sequence model)
- Wigglesworthia glossinidia brevipalpis: ndk, Nucleoside diphosphate kinase (Q8D1Y6; by sequence model)
- Wolbachia pipientis subsp. Culex pipiens (strain wPip): ndk, Nucleoside diphosphate kinase (B3CLT9; by sequence model)
- Wolbachia pipientis wMel: ndk, Nucleoside diphosphate kinase (Q73FY9; by sequence model)
- Wolbachia sp. subsp. Brugia malayi (strain TRS): ndk, Nucleoside diphosphate kinase (Q5GRR9; by sequence model)
- Wolbachia sp. subsp. Drosophila simulans (strain wRi): ndk, Nucleoside diphosphate kinase (C0R4K8; by sequence model)
- Wolinella succinogenes (strain ATCC 29543 / DSM 1740 / CCUG 13145 / JCM 31913 / LMG 7466 / NCTC 11488 / FDC 602W) (Vibrio succinogenes): ndk, Nucleoside diphosphate kinase (Q7M7Z3; by sequence model)
- Xanthobacter versatilis: ndk, Nucleoside diphosphate kinase (A7IHS8; by sequence model)
- Xanthomonas campestris pv. campestris (strain 8004): ndk, Nucleoside diphosphate kinase (Q4UUL4; by sequence model)
- Xanthomonas campestris pv. campestris (strain ATCC 33913 / DSM 3586 / NCPPB 528 / LMG 568 / P 25): ndk, Nucleoside diphosphate kinase (P65539; by sequence model)
- Xanthomonas campestris pv. campestris (strain B100): ndk, Nucleoside diphosphate kinase (B0RT49; by sequence model)
- Xanthomonas citri pv. citri (strain 306): ndk, Nucleoside diphosphate kinase (P65538; by sequence model)
- Xanthomonas euvesicatoria pv. vesicatoria (strain 85-10) (Xanthomonas campestris pv. vesicatoria): ndk, Nucleoside diphosphate kinase (Q3BTW6; by sequence model)
- Xanthomonas oryzae pv. oryzae (strain KACC10331 / KXO85): ndk, Nucleoside diphosphate kinase (Q5GZT2; by sequence model)
- Xanthomonas oryzae pv. oryzae (strain MAFF 311018): ndk, Nucleoside diphosphate kinase (Q2P2S9; by sequence model)
- Xenopus laevis (African clawed frog): nme3.S, Nucleoside diphosphate kinase C-A (A2VD68; physiological direction left-to-right; by similarity); Nucleoside diphosphate kinase A1 (P70010); Nucleoside diphosphate kinase A2 (P70011); ak8, Adenylate kinase 8 (Q5M7G4; by similarity); nme3.L, Nucleoside diphosphate kinase C-B (Q66KP0; physiological direction left-to-right; by similarity); cmpk1, UMP-CMP kinase (Q7ZX23; by sequence model)
- Xenopus tropicalis (Western clawed frog) (Silurana tropicalis): nme6, Nucleoside diphosphate kinase 6, mitochondrial (B3DL53; physiological direction left-to-right; by similarity); cmpk1, UMP-CMP kinase (Q28H12; by sequence model); ak8, Adenylate kinase 8 (Q6P618; by similarity)
- Xylella fastidiosa (strain 9a5c): ndk, Nucleoside diphosphate kinase (Q9PG44; by sequence model)
- Xylella fastidiosa (strain M12): ndk, Nucleoside diphosphate kinase (B0U495; by sequence model)
- Xylella fastidiosa (strain M23): ndk, Nucleoside diphosphate kinase (B2I7V6; by sequence model)
- Xylella fastidiosa (strain Temecula1 / ATCC 700964): ndk, Nucleoside diphosphate kinase (Q87B35; by sequence model)
- Yersinia enterocolitica serotype O:8 / biotype 1B (strain NCTC 13174 / 8081): ndk, Nucleoside diphosphate kinase (A1JKR7; by sequence model)
- Yersinia pestis: ndk, Nucleoside diphosphate kinase (Q8ZCT2; by sequence model)
- Yersinia pestis (strain Pestoides F): ndk, Nucleoside diphosphate kinase (A4TMU1; by sequence model)
- Yersinia pestis bv. Antiqua (strain Angola): ndk, Nucleoside diphosphate kinase (A9R806; by sequence model)
- Yersinia pestis bv. Antiqua (strain Antiqua): ndk, Nucleoside diphosphate kinase (Q1C5I4; by sequence model)
- Yersinia pestis bv. Antiqua (strain Nepal516): ndk, Nucleoside diphosphate kinase (Q1CK95; by sequence model)
- Yersinia pseudotuberculosis serotype I (strain IP32953): ndk, Nucleoside diphosphate kinase (Q667Z5; by sequence model)
- Yersinia pseudotuberculosis serotype IB (strain PB1/+): ndk, Nucleoside diphosphate kinase (B2K9Q4; by sequence model)
- Yersinia pseudotuberculosis serotype O:1b (strain IP 31758): ndk, Nucleoside diphosphate kinase (A7FFY5; by sequence model)
- Yersinia pseudotuberculosis serotype O:3 (strain YPIII): ndk, Nucleoside diphosphate kinase (B1JS01; by sequence model)

Literature: PMID:33089641, PMID:25679041, PMID:1659321, PMID:23416111, PMID:9760230, PMID:16957983
